Organism: Saccharomyces cerevisiae S288C
Source: YHTP2008, clusters from affinity purification and mass spectrometry

Subunits:
MAM33
PGA2
PSA1
YOL098C

Complex: High-throughput cluster 127